gly-glu (cpd24418) in ModelSEED biochemistry

formula C7H11N2O5, charge -1, mass 204.0; SMILES [NH3+]CC(=O)N[C@@H](CCC(=O)[O-])C(=O)[O-]; InChIKey IEFJWDNGDZAYNZ-BYPYZUCNSA-M

Synonyms: (2S)-2-[(ammonioacetyl)amino]pentanedioate; (2S)-2-[(azaniumylacetyl)amino]pentanedioate; GE(1-); Gly-L-Glu(1-); glycyl-L-glutamate; glycyl-L-glutamate(1-); glycyl-L-glutamic acid; glycyl-L-glutamic acid(1-)

MetaCyc CPD-3569; ChEBI 73784

Formed in:
- H2O [inside] + ATP [inside] + gly-glu [outside] => ADP [inside] + Phosphate [inside] + H+ [inside] + gly-glu [inside] (rxn18653, EC 3.6.3.23)
Consumed in:
- H2O + gly-glu => L-Glutamate + Glycine (rxn18045, EC 3.4.13.18)